PCB 180 (part 9 of 17)
Mus musculus, Comparative Toxicogenomics Database, MeSH C410127

- [2,4,4'-trichlorobiphenyl co-treated with 2,5,2',5'-tetrachlorobiphenyl co-treated with 2,4,5,2',5'-pentachlorobiphenyl co-treated with 2,2',3',4,4',5-hexachlorobiphenyl co-treated with 2,4,5,2',4',5'-hexachlorobiphenyl co-treated with PCB 180] results in decreased expression of LRRC34 mRNA (PMID 25510870)
- [2,4,4'-trichlorobiphenyl co-treated with 2,5,2',5'-tetrachlorobiphenyl co-treated with 2,4,5,2',5'-pentachlorobiphenyl co-treated with 2,2',3',4,4',5-hexachlorobiphenyl co-treated with 2,4,5,2',4',5'-hexachlorobiphenyl co-treated with PCB 180] results in decreased expression of LRRC37A mRNA (PMID 25510870)
- [2,4,4'-trichlorobiphenyl co-treated with 2,5,2',5'-tetrachlorobiphenyl co-treated with 2,4,5,2',5'-pentachlorobiphenyl co-treated with 2,2',3',4,4',5-hexachlorobiphenyl co-treated with 2,4,5,2',4',5'-hexachlorobiphenyl co-treated with PCB 180] results in increased expression of LRRC55 mRNA (PMID 25510870)
- [2,4,4'-trichlorobiphenyl co-treated with 2,5,2',5'-tetrachlorobiphenyl co-treated with 2,4,5,2',5'-pentachlorobiphenyl co-treated with 2,2',3',4,4',5-hexachlorobiphenyl co-treated with 2,4,5,2',4',5'-hexachlorobiphenyl co-treated with PCB 180] results in increased expression of LRRC72 mRNA (PMID 25510870)
- [2,4,4'-trichlorobiphenyl co-treated with 2,5,2',5'-tetrachlorobiphenyl co-treated with 2,4,5,2',5'-pentachlorobiphenyl co-treated with 2,2',3',4,4',5-hexachlorobiphenyl co-treated with 2,4,5,2',4',5'-hexachlorobiphenyl co-treated with PCB 180] results in increased expression of LRRN3 mRNA (PMID 25510870)
- [2,4,4'-trichlorobiphenyl co-treated with 2,5,2',5'-tetrachlorobiphenyl co-treated with 2,4,5,2',5'-pentachlorobiphenyl co-treated with 2,2',3',4,4',5-hexachlorobiphenyl co-treated with 2,4,5,2',4',5'-hexachlorobiphenyl co-treated with PCB 180] results in decreased expression of LRRTM3 mRNA (PMID 25510870)
- [2,4,4'-trichlorobiphenyl co-treated with 2,5,2',5'-tetrachlorobiphenyl co-treated with 2,4,5,2',5'-pentachlorobiphenyl co-treated with 2,2',3',4,4',5-hexachlorobiphenyl co-treated with 2,4,5,2',4',5'-hexachlorobiphenyl co-treated with PCB 180] results in decreased expression of LTA mRNA (PMID 25510870)
- [2,4,4'-trichlorobiphenyl co-treated with 2,5,2',5'-tetrachlorobiphenyl co-treated with 2,4,5,2',5'-pentachlorobiphenyl co-treated with 2,2',3',4,4',5-hexachlorobiphenyl co-treated with 2,4,5,2',4',5'-hexachlorobiphenyl co-treated with PCB 180] results in increased expression of LTN1 mRNA (PMID 25510870)
- [2,4,4'-trichlorobiphenyl co-treated with 2,5,2',5'-tetrachlorobiphenyl co-treated with 2,4,5,2',5'-pentachlorobiphenyl co-treated with 2,2',3',4,4',5-hexachlorobiphenyl co-treated with 2,4,5,2',4',5'-hexachlorobiphenyl co-treated with PCB 180] results in decreased expression of LURAP1 mRNA (PMID 25510870)
- [2,4,4'-trichlorobiphenyl co-treated with 2,5,2',5'-tetrachlorobiphenyl co-treated with 2,4,5,2',5'-pentachlorobiphenyl co-treated with 2,2',3',4,4',5-hexachlorobiphenyl co-treated with 2,4,5,2',4',5'-hexachlorobiphenyl co-treated with PCB 180] results in increased expression of LURAP1L mRNA (PMID 25510870)
- [2,4,4'-trichlorobiphenyl co-treated with 2,5,2',5'-tetrachlorobiphenyl co-treated with 2,4,5,2',5'-pentachlorobiphenyl co-treated with 2,2',3',4,4',5-hexachlorobiphenyl co-treated with 2,4,5,2',4',5'-hexachlorobiphenyl co-treated with PCB 180] results in decreased expression of LYNX1 mRNA (PMID 25510870)
- [2,4,4'-trichlorobiphenyl co-treated with 2,5,2',5'-tetrachlorobiphenyl co-treated with 2,4,5,2',5'-pentachlorobiphenyl co-treated with 2,2',3',4,4',5-hexachlorobiphenyl co-treated with 2,4,5,2',4',5'-hexachlorobiphenyl co-treated with PCB 180] results in decreased expression of LYPD1 mRNA (PMID 25510870)
- [2,4,4'-trichlorobiphenyl co-treated with 2,5,2',5'-tetrachlorobiphenyl co-treated with 2,4,5,2',5'-pentachlorobiphenyl co-treated with 2,2',3',4,4',5-hexachlorobiphenyl co-treated with 2,4,5,2',4',5'-hexachlorobiphenyl co-treated with PCB 180] results in increased expression of MAB21L1 mRNA (PMID 25510870)
- [2,4,4'-trichlorobiphenyl co-treated with 2,5,2',5'-tetrachlorobiphenyl co-treated with 2,4,5,2',5'-pentachlorobiphenyl co-treated with 2,2',3',4,4',5-hexachlorobiphenyl co-treated with 2,4,5,2',4',5'-hexachlorobiphenyl co-treated with PCB 180] results in increased expression of MAB21L2 mRNA (PMID 25510870)
- [2,4,4'-trichlorobiphenyl co-treated with 2,5,2',5'-tetrachlorobiphenyl co-treated with 2,4,5,2',5'-pentachlorobiphenyl co-treated with 2,2',3',4,4',5-hexachlorobiphenyl co-treated with 2,4,5,2',4',5'-hexachlorobiphenyl co-treated with PCB 180] results in decreased expression of MACROD1 mRNA (PMID 25510870)
- [2,4,4'-trichlorobiphenyl co-treated with 2,5,2',5'-tetrachlorobiphenyl co-treated with 2,4,5,2',5'-pentachlorobiphenyl co-treated with 2,2',3',4,4',5-hexachlorobiphenyl co-treated with 2,4,5,2',4',5'-hexachlorobiphenyl co-treated with PCB 180] results in decreased expression of MACROD2 mRNA (PMID 25510870)
- [2,4,4'-trichlorobiphenyl co-treated with 2,5,2',5'-tetrachlorobiphenyl co-treated with 2,4,5,2',5'-pentachlorobiphenyl co-treated with 2,2',3',4,4',5-hexachlorobiphenyl co-treated with 2,4,5,2',4',5'-hexachlorobiphenyl co-treated with PCB 180] results in increased expression of MAD2L1 mRNA (PMID 25510870)
- [2,4,4'-trichlorobiphenyl co-treated with 2,5,2',5'-tetrachlorobiphenyl co-treated with 2,4,5,2',5'-pentachlorobiphenyl co-treated with 2,2',3',4,4',5-hexachlorobiphenyl co-treated with 2,4,5,2',4',5'-hexachlorobiphenyl co-treated with PCB 180] results in increased expression of MAGEB16 mRNA (PMID 25510870)
- [2,4,4'-trichlorobiphenyl co-treated with 2,5,2',5'-tetrachlorobiphenyl co-treated with 2,4,5,2',5'-pentachlorobiphenyl co-treated with 2,2',3',4,4',5-hexachlorobiphenyl co-treated with 2,4,5,2',4',5'-hexachlorobiphenyl co-treated with PCB 180] results in increased expression of MAGI1 mRNA (PMID 25510870)
- [2,4,4'-trichlorobiphenyl co-treated with 2,5,2',5'-tetrachlorobiphenyl co-treated with 2,4,5,2',5'-pentachlorobiphenyl co-treated with 2,2',3',4,4',5-hexachlorobiphenyl co-treated with 2,4,5,2',4',5'-hexachlorobiphenyl co-treated with PCB 180] results in increased expression of MAGIX mRNA (PMID 25510870)
- [2,4,4'-trichlorobiphenyl co-treated with 2,5,2',5'-tetrachlorobiphenyl co-treated with 2,4,5,2',5'-pentachlorobiphenyl co-treated with 2,2',3',4,4',5-hexachlorobiphenyl co-treated with 2,4,5,2',4',5'-hexachlorobiphenyl co-treated with PCB 180] results in decreased expression of MAL2 mRNA (PMID 25510870)
- [2,4,4'-trichlorobiphenyl co-treated with 2,5,2',5'-tetrachlorobiphenyl co-treated with 2,4,5,2',5'-pentachlorobiphenyl co-treated with 2,2',3',4,4',5-hexachlorobiphenyl co-treated with 2,4,5,2',4',5'-hexachlorobiphenyl co-treated with PCB 180] results in increased expression of MAMSTR mRNA (PMID 25510870)
- [2,4,4'-trichlorobiphenyl co-treated with 2,5,2',5'-tetrachlorobiphenyl co-treated with 2,4,5,2',5'-pentachlorobiphenyl co-treated with 2,2',3',4,4',5-hexachlorobiphenyl co-treated with 2,4,5,2',4',5'-hexachlorobiphenyl co-treated with PCB 180] results in decreased expression of MAN1A mRNA (PMID 25510870)
- [2,4,4'-trichlorobiphenyl co-treated with 2,5,2',5'-tetrachlorobiphenyl co-treated with 2,4,5,2',5'-pentachlorobiphenyl co-treated with 2,2',3',4,4',5-hexachlorobiphenyl co-treated with 2,4,5,2',4',5'-hexachlorobiphenyl co-treated with PCB 180] results in increased expression of MANBAL mRNA (PMID 25510870)
- [2,4,4'-trichlorobiphenyl co-treated with 2,5,2',5'-tetrachlorobiphenyl co-treated with 2,4,5,2',5'-pentachlorobiphenyl co-treated with 2,2',3',4,4',5-hexachlorobiphenyl co-treated with 2,4,5,2',4',5'-hexachlorobiphenyl co-treated with PCB 180] results in increased expression of MAP1B mRNA (PMID 25510870)
- [2,4,4'-trichlorobiphenyl co-treated with 2,5,2',5'-tetrachlorobiphenyl co-treated with 2,4,5,2',5'-pentachlorobiphenyl co-treated with 2,2',3',4,4',5-hexachlorobiphenyl co-treated with 2,4,5,2',4',5'-hexachlorobiphenyl co-treated with PCB 180] results in increased expression of MAP3K1 mRNA (PMID 25510870)
- [2,4,4'-trichlorobiphenyl co-treated with 2,5,2',5'-tetrachlorobiphenyl co-treated with 2,4,5,2',5'-pentachlorobiphenyl co-treated with 2,2',3',4,4',5-hexachlorobiphenyl co-treated with 2,4,5,2',4',5'-hexachlorobiphenyl co-treated with PCB 180] results in increased expression of MAP6 mRNA (PMID 25510870)
- [2,4,4'-trichlorobiphenyl co-treated with 2,5,2',5'-tetrachlorobiphenyl co-treated with 2,4,5,2',5'-pentachlorobiphenyl co-treated with 2,2',3',4,4',5-hexachlorobiphenyl co-treated with 2,4,5,2',4',5'-hexachlorobiphenyl co-treated with PCB 180] results in decreased expression of MAP7 mRNA (PMID 25510870)
- [2,4,4'-trichlorobiphenyl co-treated with 2,5,2',5'-tetrachlorobiphenyl co-treated with 2,4,5,2',5'-pentachlorobiphenyl co-treated with 2,2',3',4,4',5-hexachlorobiphenyl co-treated with 2,4,5,2',4',5'-hexachlorobiphenyl co-treated with PCB 180] results in decreased expression of MAP7D2 mRNA (PMID 25510870)
- [2,4,4'-trichlorobiphenyl co-treated with 2,5,2',5'-tetrachlorobiphenyl co-treated with 2,4,5,2',5'-pentachlorobiphenyl co-treated with 2,2',3',4,4',5-hexachlorobiphenyl co-treated with 2,4,5,2',4',5'-hexachlorobiphenyl co-treated with PCB 180] results in increased expression of MAP7D3 mRNA (PMID 25510870)
- [2,4,4'-trichlorobiphenyl co-treated with 2,5,2',5'-tetrachlorobiphenyl co-treated with 2,4,5,2',5'-pentachlorobiphenyl co-treated with 2,2',3',4,4',5-hexachlorobiphenyl co-treated with 2,4,5,2',4',5'-hexachlorobiphenyl co-treated with PCB 180] results in increased expression of MARCHF5 mRNA (PMID 25510870)
- [2,4,4'-trichlorobiphenyl co-treated with 2,5,2',5'-tetrachlorobiphenyl co-treated with 2,4,5,2',5'-pentachlorobiphenyl co-treated with 2,2',3',4,4',5-hexachlorobiphenyl co-treated with 2,4,5,2',4',5'-hexachlorobiphenyl co-treated with PCB 180] results in decreased expression of MAS1 mRNA (PMID 25510870)
- [2,4,4'-trichlorobiphenyl co-treated with 2,5,2',5'-tetrachlorobiphenyl co-treated with 2,4,5,2',5'-pentachlorobiphenyl co-treated with 2,2',3',4,4',5-hexachlorobiphenyl co-treated with 2,4,5,2',4',5'-hexachlorobiphenyl co-treated with PCB 180] results in increased expression of MASP2 mRNA (PMID 25510870)
- [2,4,4'-trichlorobiphenyl co-treated with 2,5,2',5'-tetrachlorobiphenyl co-treated with 2,4,5,2',5'-pentachlorobiphenyl co-treated with 2,2',3',4,4',5-hexachlorobiphenyl co-treated with 2,4,5,2',4',5'-hexachlorobiphenyl co-treated with PCB 180] results in increased expression of MBNL3 mRNA (PMID 25510870)
- [2,4,4'-trichlorobiphenyl co-treated with 2,5,2',5'-tetrachlorobiphenyl co-treated with 2,4,5,2',5'-pentachlorobiphenyl co-treated with 2,2',3',4,4',5-hexachlorobiphenyl co-treated with 2,4,5,2',4',5'-hexachlorobiphenyl co-treated with PCB 180] results in increased expression of MBOAT4 mRNA (PMID 25510870)
- [2,4,4'-trichlorobiphenyl co-treated with 2,5,2',5'-tetrachlorobiphenyl co-treated with 2,4,5,2',5'-pentachlorobiphenyl co-treated with 2,2',3',4,4',5-hexachlorobiphenyl co-treated with 2,4,5,2',4',5'-hexachlorobiphenyl co-treated with PCB 180] results in increased expression of MBTD1 mRNA (PMID 25510870)
- [2,4,4'-trichlorobiphenyl co-treated with 2,5,2',5'-tetrachlorobiphenyl co-treated with 2,4,5,2',5'-pentachlorobiphenyl co-treated with 2,2',3',4,4',5-hexachlorobiphenyl co-treated with 2,4,5,2',4',5'-hexachlorobiphenyl co-treated with PCB 180] results in decreased expression of MCF2L mRNA (PMID 25510870)
- [2,4,4'-trichlorobiphenyl co-treated with 2,5,2',5'-tetrachlorobiphenyl co-treated with 2,4,5,2',5'-pentachlorobiphenyl co-treated with 2,2',3',4,4',5-hexachlorobiphenyl co-treated with 2,4,5,2',4',5'-hexachlorobiphenyl co-treated with PCB 180] results in increased expression of MCM10 mRNA (PMID 25510870)
- [2,4,4'-trichlorobiphenyl co-treated with 2,5,2',5'-tetrachlorobiphenyl co-treated with 2,4,5,2',5'-pentachlorobiphenyl co-treated with 2,2',3',4,4',5-hexachlorobiphenyl co-treated with 2,4,5,2',4',5'-hexachlorobiphenyl co-treated with PCB 180] results in increased expression of MCM2 mRNA (PMID 25510870)
- [2,4,4'-trichlorobiphenyl co-treated with 2,5,2',5'-tetrachlorobiphenyl co-treated with 2,4,5,2',5'-pentachlorobiphenyl co-treated with 2,2',3',4,4',5-hexachlorobiphenyl co-treated with 2,4,5,2',4',5'-hexachlorobiphenyl co-treated with PCB 180] results in increased expression of MCM3 mRNA (PMID 25510870)
- [2,4,4'-trichlorobiphenyl co-treated with 2,5,2',5'-tetrachlorobiphenyl co-treated with 2,4,5,2',5'-pentachlorobiphenyl co-treated with 2,2',3',4,4',5-hexachlorobiphenyl co-treated with 2,4,5,2',4',5'-hexachlorobiphenyl co-treated with PCB 180] results in increased expression of MCM4 mRNA (PMID 25510870)
- [2,4,4'-trichlorobiphenyl co-treated with 2,5,2',5'-tetrachlorobiphenyl co-treated with 2,4,5,2',5'-pentachlorobiphenyl co-treated with 2,2',3',4,4',5-hexachlorobiphenyl co-treated with 2,4,5,2',4',5'-hexachlorobiphenyl co-treated with PCB 180] results in increased expression of MCM5 mRNA (PMID 25510870)
- [2,4,4'-trichlorobiphenyl co-treated with 2,5,2',5'-tetrachlorobiphenyl co-treated with 2,4,5,2',5'-pentachlorobiphenyl co-treated with 2,2',3',4,4',5-hexachlorobiphenyl co-treated with 2,4,5,2',4',5'-hexachlorobiphenyl co-treated with PCB 180] results in increased expression of MCM6 mRNA (PMID 25510870)
- [2,4,4'-trichlorobiphenyl co-treated with 2,5,2',5'-tetrachlorobiphenyl co-treated with 2,4,5,2',5'-pentachlorobiphenyl co-treated with 2,2',3',4,4',5-hexachlorobiphenyl co-treated with 2,4,5,2',4',5'-hexachlorobiphenyl co-treated with PCB 180] results in decreased expression of MCPT4 mRNA (PMID 25510870)
- [2,4,4'-trichlorobiphenyl co-treated with 2,5,2',5'-tetrachlorobiphenyl co-treated with 2,4,5,2',5'-pentachlorobiphenyl co-treated with 2,2',3',4,4',5-hexachlorobiphenyl co-treated with 2,4,5,2',4',5'-hexachlorobiphenyl co-treated with PCB 180] results in increased expression of MCPT8 mRNA (PMID 25510870)
- [2,4,4'-trichlorobiphenyl co-treated with 2,5,2',5'-tetrachlorobiphenyl co-treated with 2,4,5,2',5'-pentachlorobiphenyl co-treated with 2,2',3',4,4',5-hexachlorobiphenyl co-treated with 2,4,5,2',4',5'-hexachlorobiphenyl co-treated with PCB 180] results in decreased expression of MCPT-PS1 mRNA (PMID 25510870)
- [2,4,4'-trichlorobiphenyl co-treated with 2,5,2',5'-tetrachlorobiphenyl co-treated with 2,4,5,2',5'-pentachlorobiphenyl co-treated with 2,2',3',4,4',5-hexachlorobiphenyl co-treated with 2,4,5,2',4',5'-hexachlorobiphenyl co-treated with PCB 180] results in decreased expression of MCTP1 mRNA (PMID 25510870)
- [2,4,4'-trichlorobiphenyl co-treated with 2,5,2',5'-tetrachlorobiphenyl co-treated with 2,4,5,2',5'-pentachlorobiphenyl co-treated with 2,2',3',4,4',5-hexachlorobiphenyl co-treated with 2,4,5,2',4',5'-hexachlorobiphenyl co-treated with PCB 180] results in decreased expression of MCU mRNA (PMID 25510870)
- [2,4,4'-trichlorobiphenyl co-treated with 2,5,2',5'-tetrachlorobiphenyl co-treated with 2,4,5,2',5'-pentachlorobiphenyl co-treated with 2,2',3',4,4',5-hexachlorobiphenyl co-treated with 2,4,5,2',4',5'-hexachlorobiphenyl co-treated with PCB 180] results in increased expression of MDGA1 mRNA (PMID 25510870)
- [2,4,4'-trichlorobiphenyl co-treated with 2,5,2',5'-tetrachlorobiphenyl co-treated with 2,4,5,2',5'-pentachlorobiphenyl co-treated with 2,2',3',4,4',5-hexachlorobiphenyl co-treated with 2,4,5,2',4',5'-hexachlorobiphenyl co-treated with PCB 180] results in decreased expression of ME3 mRNA (PMID 25510870)
- [2,4,4'-trichlorobiphenyl co-treated with 2,5,2',5'-tetrachlorobiphenyl co-treated with 2,4,5,2',5'-pentachlorobiphenyl co-treated with 2,2',3',4,4',5-hexachlorobiphenyl co-treated with 2,4,5,2',4',5'-hexachlorobiphenyl co-treated with PCB 180] results in increased expression of MELK mRNA (PMID 25510870)
- [2,4,4'-trichlorobiphenyl co-treated with 2,5,2',5'-tetrachlorobiphenyl co-treated with 2,4,5,2',5'-pentachlorobiphenyl co-treated with 2,2',3',4,4',5-hexachlorobiphenyl co-treated with 2,4,5,2',4',5'-hexachlorobiphenyl co-treated with PCB 180] results in increased expression of MEOX2 mRNA (PMID 25510870)
- [2,4,4'-trichlorobiphenyl co-treated with 2,5,2',5'-tetrachlorobiphenyl co-treated with 2,4,5,2',5'-pentachlorobiphenyl co-treated with 2,2',3',4,4',5-hexachlorobiphenyl co-treated with 2,4,5,2',4',5'-hexachlorobiphenyl co-treated with PCB 180] results in decreased expression of METRN mRNA (PMID 25510870)
- [2,4,4'-trichlorobiphenyl co-treated with 2,5,2',5'-tetrachlorobiphenyl co-treated with 2,4,5,2',5'-pentachlorobiphenyl co-treated with 2,2',3',4,4',5-hexachlorobiphenyl co-treated with 2,4,5,2',4',5'-hexachlorobiphenyl co-treated with PCB 180] results in increased expression of MEX3A mRNA (PMID 25510870)
- [2,4,4'-trichlorobiphenyl co-treated with 2,5,2',5'-tetrachlorobiphenyl co-treated with 2,4,5,2',5'-pentachlorobiphenyl co-treated with 2,2',3',4,4',5-hexachlorobiphenyl co-treated with 2,4,5,2',4',5'-hexachlorobiphenyl co-treated with PCB 180] results in increased expression of MEX3B mRNA (PMID 25510870)
- [2,4,4'-trichlorobiphenyl co-treated with 2,5,2',5'-tetrachlorobiphenyl co-treated with 2,4,5,2',5'-pentachlorobiphenyl co-treated with 2,2',3',4,4',5-hexachlorobiphenyl co-treated with 2,4,5,2',4',5'-hexachlorobiphenyl co-treated with PCB 180] results in decreased expression of MFAP3L mRNA (PMID 25510870)
- [2,4,4'-trichlorobiphenyl co-treated with 2,5,2',5'-tetrachlorobiphenyl co-treated with 2,4,5,2',5'-pentachlorobiphenyl co-treated with 2,2',3',4,4',5-hexachlorobiphenyl co-treated with 2,4,5,2',4',5'-hexachlorobiphenyl co-treated with PCB 180] results in increased expression of MFAP4 mRNA (PMID 25510870)
- [2,4,4'-trichlorobiphenyl co-treated with 2,5,2',5'-tetrachlorobiphenyl co-treated with 2,4,5,2',5'-pentachlorobiphenyl co-treated with 2,2',3',4,4',5-hexachlorobiphenyl co-treated with 2,4,5,2',4',5'-hexachlorobiphenyl co-treated with PCB 180] results in decreased expression of MFSD4A mRNA (PMID 25510870)
- [2,4,4'-trichlorobiphenyl co-treated with 2,5,2',5'-tetrachlorobiphenyl co-treated with 2,4,5,2',5'-pentachlorobiphenyl co-treated with 2,2',3',4,4',5-hexachlorobiphenyl co-treated with 2,4,5,2',4',5'-hexachlorobiphenyl co-treated with PCB 180] results in decreased expression of MGAT4E mRNA (PMID 25510870)
- [2,4,4'-trichlorobiphenyl co-treated with 2,5,2',5'-tetrachlorobiphenyl co-treated with 2,4,5,2',5'-pentachlorobiphenyl co-treated with 2,2',3',4,4',5-hexachlorobiphenyl co-treated with 2,4,5,2',4',5'-hexachlorobiphenyl co-treated with PCB 180] results in decreased expression of MGAT5 mRNA (PMID 25510870)
- [2,4,4'-trichlorobiphenyl co-treated with 2,5,2',5'-tetrachlorobiphenyl co-treated with 2,4,5,2',5'-pentachlorobiphenyl co-treated with 2,2',3',4,4',5-hexachlorobiphenyl co-treated with 2,4,5,2',4',5'-hexachlorobiphenyl co-treated with PCB 180] results in decreased expression of MGST3 mRNA (PMID 25510870)
- [2,4,4'-trichlorobiphenyl co-treated with 2,5,2',5'-tetrachlorobiphenyl co-treated with 2,4,5,2',5'-pentachlorobiphenyl co-treated with 2,2',3',4,4',5-hexachlorobiphenyl co-treated with 2,4,5,2',4',5'-hexachlorobiphenyl co-treated with PCB 180] results in increased expression of MHRT mRNA (PMID 25510870)
- [2,4,4'-trichlorobiphenyl co-treated with 2,5,2',5'-tetrachlorobiphenyl co-treated with 2,4,5,2',5'-pentachlorobiphenyl co-treated with 2,2',3',4,4',5-hexachlorobiphenyl co-treated with 2,4,5,2',4',5'-hexachlorobiphenyl co-treated with PCB 180] results in decreased expression of MICAL2 mRNA (PMID 25510870)
- [2,4,4'-trichlorobiphenyl co-treated with 2,5,2',5'-tetrachlorobiphenyl co-treated with 2,4,5,2',5'-pentachlorobiphenyl co-treated with 2,2',3',4,4',5-hexachlorobiphenyl co-treated with 2,4,5,2',4',5'-hexachlorobiphenyl co-treated with PCB 180] results in increased expression of MIR17HG mRNA (PMID 25510870)
- [2,4,4'-trichlorobiphenyl co-treated with 2,5,2',5'-tetrachlorobiphenyl co-treated with 2,4,5,2',5'-pentachlorobiphenyl co-treated with 2,2',3',4,4',5-hexachlorobiphenyl co-treated with 2,4,5,2',4',5'-hexachlorobiphenyl co-treated with PCB 180] results in increased expression of MIRG mRNA (PMID 25510870)
- [2,4,4'-trichlorobiphenyl co-treated with 2,5,2',5'-tetrachlorobiphenyl co-treated with 2,4,5,2',5'-pentachlorobiphenyl co-treated with 2,2',3',4,4',5-hexachlorobiphenyl co-treated with 2,4,5,2',4',5'-hexachlorobiphenyl co-treated with PCB 180] results in increased expression of MIS18A mRNA (PMID 25510870)
- [2,4,4'-trichlorobiphenyl co-treated with 2,5,2',5'-tetrachlorobiphenyl co-treated with 2,4,5,2',5'-pentachlorobiphenyl co-treated with 2,2',3',4,4',5-hexachlorobiphenyl co-treated with 2,4,5,2',4',5'-hexachlorobiphenyl co-treated with PCB 180] results in increased expression of MKI67 mRNA (PMID 25510870)
- [2,4,4'-trichlorobiphenyl co-treated with 2,5,2',5'-tetrachlorobiphenyl co-treated with 2,4,5,2',5'-pentachlorobiphenyl co-treated with 2,2',3',4,4',5-hexachlorobiphenyl co-treated with 2,4,5,2',4',5'-hexachlorobiphenyl co-treated with PCB 180] results in decreased expression of MLIP mRNA (PMID 25510870)
- [2,4,4'-trichlorobiphenyl co-treated with 2,5,2',5'-tetrachlorobiphenyl co-treated with 2,4,5,2',5'-pentachlorobiphenyl co-treated with 2,2',3',4,4',5-hexachlorobiphenyl co-treated with 2,4,5,2',4',5'-hexachlorobiphenyl co-treated with PCB 180] results in increased expression of MLXIP mRNA (PMID 25510870)
- [2,4,4'-trichlorobiphenyl co-treated with 2,5,2',5'-tetrachlorobiphenyl co-treated with 2,4,5,2',5'-pentachlorobiphenyl co-treated with 2,2',3',4,4',5-hexachlorobiphenyl co-treated with 2,4,5,2',4',5'-hexachlorobiphenyl co-treated with PCB 180] results in decreased expression of MMAB mRNA (PMID 25510870)
- [2,4,4'-trichlorobiphenyl co-treated with 2,5,2',5'-tetrachlorobiphenyl co-treated with 2,4,5,2',5'-pentachlorobiphenyl co-treated with 2,2',3',4,4',5-hexachlorobiphenyl co-treated with 2,4,5,2',4',5'-hexachlorobiphenyl co-treated with PCB 180] results in decreased expression of MMP27 mRNA (PMID 25510870)
- [2,4,4'-trichlorobiphenyl co-treated with 2,5,2',5'-tetrachlorobiphenyl co-treated with 2,4,5,2',5'-pentachlorobiphenyl co-treated with 2,2',3',4,4',5-hexachlorobiphenyl co-treated with 2,4,5,2',4',5'-hexachlorobiphenyl co-treated with PCB 180] results in increased expression of MMP28 mRNA (PMID 25510870)
- [2,4,4'-trichlorobiphenyl co-treated with 2,5,2',5'-tetrachlorobiphenyl co-treated with 2,4,5,2',5'-pentachlorobiphenyl co-treated with 2,2',3',4,4',5-hexachlorobiphenyl co-treated with 2,4,5,2',4',5'-hexachlorobiphenyl co-treated with PCB 180] results in decreased expression of MOBP mRNA (PMID 25510870)
- [2,4,4'-trichlorobiphenyl co-treated with 2,5,2',5'-tetrachlorobiphenyl co-treated with 2,4,5,2',5'-pentachlorobiphenyl co-treated with 2,2',3',4,4',5-hexachlorobiphenyl co-treated with 2,4,5,2',4',5'-hexachlorobiphenyl co-treated with PCB 180] results in decreased expression of MOGAT1 mRNA (PMID 25510870)
- [2,4,4'-trichlorobiphenyl co-treated with 2,5,2',5'-tetrachlorobiphenyl co-treated with 2,4,5,2',5'-pentachlorobiphenyl co-treated with 2,2',3',4,4',5-hexachlorobiphenyl co-treated with 2,4,5,2',4',5'-hexachlorobiphenyl co-treated with PCB 180] results in decreased expression of MPTX1 mRNA (PMID 25510870)
- [2,4,4'-trichlorobiphenyl co-treated with 2,5,2',5'-tetrachlorobiphenyl co-treated with 2,4,5,2',5'-pentachlorobiphenyl co-treated with 2,2',3',4,4',5-hexachlorobiphenyl co-treated with 2,4,5,2',4',5'-hexachlorobiphenyl co-treated with PCB 180] results in decreased expression of MRAP2 mRNA (PMID 25510870)
- [2,4,4'-trichlorobiphenyl co-treated with 2,5,2',5'-tetrachlorobiphenyl co-treated with 2,4,5,2',5'-pentachlorobiphenyl co-treated with 2,2',3',4,4',5-hexachlorobiphenyl co-treated with 2,4,5,2',4',5'-hexachlorobiphenyl co-treated with PCB 180] results in increased expression of MRGPRA4 mRNA (PMID 25510870)
- [2,4,4'-trichlorobiphenyl co-treated with 2,5,2',5'-tetrachlorobiphenyl co-treated with 2,4,5,2',5'-pentachlorobiphenyl co-treated with 2,2',3',4,4',5-hexachlorobiphenyl co-treated with 2,4,5,2',4',5'-hexachlorobiphenyl co-treated with PCB 180] results in decreased expression of MRGPRB1 mRNA (PMID 25510870)
- [2,4,4'-trichlorobiphenyl co-treated with 2,5,2',5'-tetrachlorobiphenyl co-treated with 2,4,5,2',5'-pentachlorobiphenyl co-treated with 2,2',3',4,4',5-hexachlorobiphenyl co-treated with 2,4,5,2',4',5'-hexachlorobiphenyl co-treated with PCB 180] results in increased expression of MRGPRX2 mRNA (PMID 25510870)
- [2,4,4'-trichlorobiphenyl co-treated with 2,5,2',5'-tetrachlorobiphenyl co-treated with 2,4,5,2',5'-pentachlorobiphenyl co-treated with 2,2',3',4,4',5-hexachlorobiphenyl co-treated with 2,4,5,2',4',5'-hexachlorobiphenyl co-treated with PCB 180] results in decreased expression of MROH7 mRNA (PMID 25510870)
- [2,4,4'-trichlorobiphenyl co-treated with 2,5,2',5'-tetrachlorobiphenyl co-treated with 2,4,5,2',5'-pentachlorobiphenyl co-treated with 2,2',3',4,4',5-hexachlorobiphenyl co-treated with 2,4,5,2',4',5'-hexachlorobiphenyl co-treated with PCB 180] results in decreased expression of MS4A13 mRNA (PMID 25510870)
- [2,4,4'-trichlorobiphenyl co-treated with 2,5,2',5'-tetrachlorobiphenyl co-treated with 2,4,5,2',5'-pentachlorobiphenyl co-treated with 2,2',3',4,4',5-hexachlorobiphenyl co-treated with 2,4,5,2',4',5'-hexachlorobiphenyl co-treated with PCB 180] results in decreased expression of MSH4 mRNA (PMID 25510870)
- [2,4,4'-trichlorobiphenyl co-treated with 2,5,2',5'-tetrachlorobiphenyl co-treated with 2,4,5,2',5'-pentachlorobiphenyl co-treated with 2,2',3',4,4',5-hexachlorobiphenyl co-treated with 2,4,5,2',4',5'-hexachlorobiphenyl co-treated with PCB 180] results in increased expression of MSH6 mRNA (PMID 25510870)
- [2,4,4'-trichlorobiphenyl co-treated with 2,5,2',5'-tetrachlorobiphenyl co-treated with 2,4,5,2',5'-pentachlorobiphenyl co-treated with 2,2',3',4,4',5-hexachlorobiphenyl co-treated with 2,4,5,2',4',5'-hexachlorobiphenyl co-treated with PCB 180] results in increased expression of MSR1 mRNA (PMID 25510870)
- [2,4,4'-trichlorobiphenyl co-treated with 2,5,2',5'-tetrachlorobiphenyl co-treated with 2,4,5,2',5'-pentachlorobiphenyl co-treated with 2,2',3',4,4',5-hexachlorobiphenyl co-treated with 2,4,5,2',4',5'-hexachlorobiphenyl co-treated with PCB 180] results in increased expression of MSS51 mRNA (PMID 25510870)
- [2,4,4'-trichlorobiphenyl co-treated with 2,5,2',5'-tetrachlorobiphenyl co-treated with 2,4,5,2',5'-pentachlorobiphenyl co-treated with 2,2',3',4,4',5-hexachlorobiphenyl co-treated with 2,4,5,2',4',5'-hexachlorobiphenyl co-treated with PCB 180] results in decreased expression of MTAG2 mRNA (PMID 25510870)
- [2,4,4'-trichlorobiphenyl co-treated with 2,5,2',5'-tetrachlorobiphenyl co-treated with 2,4,5,2',5'-pentachlorobiphenyl co-treated with 2,2',3',4,4',5-hexachlorobiphenyl co-treated with 2,4,5,2',4',5'-hexachlorobiphenyl co-treated with PCB 180] results in increased expression of MTHFR mRNA (PMID 25510870)
- [2,4,4'-trichlorobiphenyl co-treated with 2,5,2',5'-tetrachlorobiphenyl co-treated with 2,4,5,2',5'-pentachlorobiphenyl co-treated with 2,2',3',4,4',5-hexachlorobiphenyl co-treated with 2,4,5,2',4',5'-hexachlorobiphenyl co-treated with PCB 180] results in decreased expression of MTM1 mRNA (PMID 25510870)
- [2,4,4'-trichlorobiphenyl co-treated with 2,5,2',5'-tetrachlorobiphenyl co-treated with 2,4,5,2',5'-pentachlorobiphenyl co-treated with 2,2',3',4,4',5-hexachlorobiphenyl co-treated with 2,4,5,2',4',5'-hexachlorobiphenyl co-treated with PCB 180] results in increased expression of MTMR14 mRNA (PMID 25510870)
- [2,4,4'-trichlorobiphenyl co-treated with 2,5,2',5'-tetrachlorobiphenyl co-treated with 2,4,5,2',5'-pentachlorobiphenyl co-treated with 2,2',3',4,4',5-hexachlorobiphenyl co-treated with 2,4,5,2',4',5'-hexachlorobiphenyl co-treated with PCB 180] results in decreased expression of MUP6 mRNA (PMID 25510870)
- [2,4,4'-trichlorobiphenyl co-treated with 2,5,2',5'-tetrachlorobiphenyl co-treated with 2,4,5,2',5'-pentachlorobiphenyl co-treated with 2,2',3',4,4',5-hexachlorobiphenyl co-treated with 2,4,5,2',4',5'-hexachlorobiphenyl co-treated with PCB 180] results in increased expression of MXD3 mRNA (PMID 25510870)
- [2,4,4'-trichlorobiphenyl co-treated with 2,5,2',5'-tetrachlorobiphenyl co-treated with 2,4,5,2',5'-pentachlorobiphenyl co-treated with 2,2',3',4,4',5-hexachlorobiphenyl co-treated with 2,4,5,2',4',5'-hexachlorobiphenyl co-treated with PCB 180] results in increased expression of MYBL2 mRNA (PMID 25510870)
- [2,4,4'-trichlorobiphenyl co-treated with 2,5,2',5'-tetrachlorobiphenyl co-treated with 2,4,5,2',5'-pentachlorobiphenyl co-treated with 2,2',3',4,4',5-hexachlorobiphenyl co-treated with 2,4,5,2',4',5'-hexachlorobiphenyl co-treated with PCB 180] results in increased expression of MYCN mRNA (PMID 25510870)
- [2,4,4'-trichlorobiphenyl co-treated with 2,5,2',5'-tetrachlorobiphenyl co-treated with 2,4,5,2',5'-pentachlorobiphenyl co-treated with 2,2',3',4,4',5-hexachlorobiphenyl co-treated with 2,4,5,2',4',5'-hexachlorobiphenyl co-treated with PCB 180] results in decreased expression of MYH13 mRNA (PMID 25510870)
- [2,4,4'-trichlorobiphenyl co-treated with 2,5,2',5'-tetrachlorobiphenyl co-treated with 2,4,5,2',5'-pentachlorobiphenyl co-treated with 2,2',3',4,4',5-hexachlorobiphenyl co-treated with 2,4,5,2',4',5'-hexachlorobiphenyl co-treated with PCB 180] results in decreased expression of MYL7 mRNA (PMID 25510870)
- [2,4,4'-trichlorobiphenyl co-treated with 2,5,2',5'-tetrachlorobiphenyl co-treated with 2,4,5,2',5'-pentachlorobiphenyl co-treated with 2,2',3',4,4',5-hexachlorobiphenyl co-treated with 2,4,5,2',4',5'-hexachlorobiphenyl co-treated with PCB 180] results in increased expression of MYLK2 mRNA (PMID 25510870)
